Persistent hyperinsulinemic hypoglycemia of infancy: constitutive activation of the mTOR pathway with associated exocrine-islet transdifferentiation and therapeutic implications
Persistent hyperinsulinemic hypoglycemia of infancy: constitutive activation of the mTOR pathway with associated exocrine-islet transdifferentiation and therapeutic implications. Sanda Alexandrescu, et al. Int J Clin Exp Pathol. 2010;3(7):691-705. PMC2933389, F8

The proposed sequence of events that take place from “genes” to “histopathology” is the following: the genetic defect in diffuse PHHI is inactivating mutations in SUR-1 and Kir 6.2 genes; the consequence is inactivation of ATP-sensitive potassium channels, with a secondary effect of increased intracellular influx of calcium. The increased level of intracytoplasmic calcium and the amino acids, especially leucine, activates m-TORC1 (Raptor + pmTOR) [, ]. (plasmalemmal aspect of acinar and ductal cells, causing them to enter cell cycle, where they arrest in G0/G1 phase.
